Data on one enzyme class from the literature (BRENDA)
Reaction: [E2 ubiquitin-conjugating enzyme]-S-ubiquitinyl-L-cysteine + [acceptor protein]-L-cysteine = [E2 ubiquitin-conjugating enzyme]-L-cysteine + [acceptor protein]-S-ubiquitinyl-L-cysteine

Natural substrates and products:
- [E2 ubiquitin-conjugating enzyme]-S-ubiquitinyl-L-cysteine + [acceptor protein]-L-cysteine -> [E2 ubiquitin-conjugating enzyme]-L-cysteine + [acceptor protein]-S-ubiquitinyl-L-cysteine; Human gammaherpesvirus 8 [Cadwell 2005]

Substrates and products:
- [E2 ubiquitin-conjugating enzyme]-S-ubiquitinyl-L-cysteine + [acceptor protein]-L-cysteine -> [E2 ubiquitin-conjugating enzyme]-L-cysteine + [acceptor protein]-S-ubiquitinyl-L-cysteine (this form of ubiquitination requires a cysteine residue in the intracytoplasmic tail of histocompatibility complex class I (MHC I) molecules. An MHC I molecule containing a single cysteine residue in an artificial glycine and alanine intracytoplasmic domain was endocytosed and degraded in the presence of MIR1. Thus, ubiquitination can occur on proteins lacking accessible lysines or an accessible N terminus); Human gammaherpesvirus 8 [Cadwell 2005]

Enzyme: EC 2.3.2.36: RING-type E3 ubiquitin transferase (cysteine targeting).
Class: Transferases > Acyltransferases > Aminoacyltransferases
Synonyms: E3 ubiquitin ligase MIR1, RING E3 ligase
Protein:
- K3 (P90495); Human gammaherpesvirus 8 [Cadwell 2005]
Names used:
- E3 ubiquitin ligase MIR1; Human gammaherpesvirus 8 [Cadwell 2005]

References:
[Cadwell 2005] Cadwell, K.; Coscoy, L. Biochemistry Ubiquitination on nonlysine residues by a viral E3 ubiquitin ligase (2005), Science, 309, 127-130 .